Dihydrofolate Reductase/Thymidylate Synthase Fine-Tunes the Folate Status and Controls Redox Homeostasis in Plants
Dihydrofolate Reductase/Thymidylate Synthase Fine-Tunes the Folate Status and Controls Redox Homeostasis in Plants. Vera Gorelova, et al. Plant Cell. 2017 Nov;29(11):2831-2853. PMC5728131, F11

Regulation of Redox Balance by DHFR-TS3 and Coupling of Folate Metabolism with ROS Scavenging and Thymidylate Synthesis.DHFR-TS3 inhibits DHFR-TS1 and DHFR-TS2, thereby lowering the folate level and causing a decrease in the conversion of 5,10-methylene-THF to 5,10-methenyl-THF, catalyzed by MTHFD. This results in a lower NADPH production leading to a decrease in GSH recycling rate through the glutathione-ascorbate cycle (Asada-Halliwell pathway) and, consequently, to an increased ROS abundance. dTMP, deoxythymidine monophosphate; dUMP, deoxyuridine monophosphate; 5,10-CH2-THF, 5,10-methylene tetrahydrofolate; 5,10-CH+-THF, 5,10-methenyl tetrahydrofolate; DHA, dehydroascorbate; ASC, ascorbate; MDHA, monodehydroascorbate; SHMT, serine hydroxymethyltransferase; GR, glutathione reductase; DHAR, dehydroascorbate reductase; MDHAR, monodehydroascorbate reductase; APX, ascorbate peroxidase.

Possible Homo sapiens genes, matched automatically to the figure's text: NDP, DECR1, SHMT1, SHMT2, MDH1, MTHFD1, APEX1, STS, PYCARD
